AMP biosynthesis via de novo pathway in Helicobacter pylori (strain HPAG1)

Class: Purine metabolism

Sub-pathway: AMP from IMP
Step 1 of 2: Adenylosuccinate synthetase, gene purA (HPAG1_0257), UniProt Q1CUP8, EC 6.3.4.4
  IMP + L-aspartate + GTP = N(6)-(1,2-dicarboxyethyl)-AMP + GDP + phosphate + 2 H(+) [RHEA:15753]
  Cofactors: Mg(2+)
  Location: Cytoplasm
  Function: Plays an important role in the de novo pathway of purine nucleotide biosynthesis. Catalyzes the first committed step in the biosynthesis of AMP from IMP.
  Evidence for the pathway: by sequence model
